Bidirectional regulation of lipid metabolic programs by DAXX in distinct tumor contexts
DAXX in Metabolic, Aging, and Immune Regulation: Recent Insights. Jie Zhou, et al. Cells. 2026 Mar;15(5). PMC12984578, F2

Bidirectional regulation of lipid metabolic programs by DAXX in distinct tumor contexts. In breast cancer cells (e.g., MDA-MB-231), DAXX interacts with SREBP1/2 and promotes transcription of lipogenic enzymes such as HMGCR and ACC, thereby enhancing cholesterol and fatty acid synthesis to support tumor growth. In contrast, in prostate cancer cells (e.g., LNCaP), DAXX antagonizes androgen receptor (AR)-mediated activation of SREBP2, suppressing downstream lipogenic gene expression and reducing lipid synthesis. These findings illustrate that DAXX functions as a context-dependent regulator of metabolic gene expression, coordinating anabolic lipid programs according to tumor-specific signaling environments. Black arrows indicate the direction of the proposed pathway/interaction. Red T-bars denote inhibitory effects. ↑ and ↓ indicate increased and decreased levels, respectively. Colored panels distinguish the two tumor contexts shown and are used for visualization only

Possible Homo sapiens genes, matched automatically to the figure's text: SCAP, DAXX, HMGCR, AR
